Major microenvironmental and intracellular signaling pathways that converge to regulate ABCG2 expression and autophagy in cancer stem cells (CSCs)
ABCG2-autophagy regulatory axis in cancer stem cells: implication in cancer metastasis, recurrence and chemotherapy resistance. Hamidreza Zalpoor, et al. Cell Commun Signal. 2026;24(NA). PMC13235180, F3

Schematic representation of the major microenvironmental and intracellular signaling pathways that converge to regulate ABCG2 expression and autophagy in cancer stem cells (CSCs). Pro-inflammatory cytokines (TNF-α, IL-1) activate IL-1R/TNFR signaling, leading to NF-κB (p50/p65) nuclear translocation and transcription of ABCG2, LC3B, Beclin-1, and inflammatory cytokines. Estrogen (E2) activates ERα through both genomic and non-genomic pathways (SRC/AMPK and RAS–RAF–MEK–ERK), promoting ABCG2 expression and autophagy via FOXO3A. Hypoxia stabilizes HIF-1α, which induces ABCG2 and autophagy-related genes through hypoxia response elements. Endoplasmic reticulum (ER) stress activates the PERK–eIF2α–ATF4–CHOP axis, leading to the transcription of ATG genes (ATG5, ATG7, ATG10, ATG12), LC3, and p62. Oxidative stress activates Nrf2, which upregulates ABCG2 and autophagy-associated genes (ATG4, ATG5, ATG7, p62). In parallel, PPARγ/RXRγ and C/EBPβ signaling enhances ABCG2 and ATG4B expression, while FOXO1/FOXO3A transcription factors promote autophagy through induction of ULK, VPS34, Beclin-1, ATG5, and LC3. These pathways collectively converge on the autophagic machinery (phagophore formation, autophagosome maturation, and lysosomal fusion) and ABCG2-mediated drug efflux, thereby promoting CSC survival, stemness, and therapy resistance. The figure was created with https://www.biorender.com. Abbreviations: TNF-α: Tumor necrosis factor alpha, IL-1R: interleukin-1 receptor, E2: 17-β-estradiol, ERα: estrogen receptor alpha, NF-κB: Nuclear factor kappa-light-chain-enhancer of activated B cells, HIF-1α: hypoxia inducible factor-1 alpha, ER stress: endoplasmic reticulum stress, Nrf2: nuclear factor erythroid 2–related factor 2, ATF4: Activating transcription factor 4, ATG: autophagy-related protein, PERK: Protein Kinase R-like ER Kinase, PPAR-γ: Peroxisome proliferator-activated receptor gamma, C/EBPβ: CCAAT/enhancer-binding protein β, FOXO: forkhead box transcription factors

Automatic matches of the figure's words to Homo sapiens gene names (unchecked): ABCG2, MYD88, IRAK1, TRADD, TRAF2, TRAF5, SRC, TRAF6, ATF4, CD44, EBP, ATG4B, ATG5, ATG10, ATG12, ATG3, ATG16L1, ATG7, EIF2A, KEAP1
